MNXR121258: adenosine-5'-diphospho-5'-[DNA] diphosphatase

Reaction: an adenosine-5'-diphospho-5'-(ribonucleotide)-[DNA] + H2O = a 5'-phospho-(ribonucleotide)-[DNA] + 2 H(+) + AMP
Mass and charge balanced.
Compounds:
- an adenosine-5'-diphospho-5'-(ribonucleotide)-[DNA] (MNXM166756; metacycM:A-5-prime-PP-5-prime-RNA-DNA), C20H26N5O21P4*3, charge -4, SMILES [*]OP(=O)([O-])O[C@H]1C[C@H]([*])O[C@@H]1COP(=O)([O-])O[C@H]1[C@@H](O)[C@H]([*])O[C@@H]1COP(=O)([O-])OP(=O)([O-])OC[C@H]1O[C@@H](N2C=NC3=C(N)N=CN=C32)[C@H](O)[C@@H]1O
- H2O (WATER; mnx:WATER), H2O, charge 0, SMILES [H]O[H]
- a 5'-phospho-(ribonucleotide)-[DNA] (MNXM166758; metacycM:5-Prime-Phosphate-Terminated-RNA-DNAs), C10H14O15P3*3, charge -4, SMILES [*]OP(=O)([O-])O[C@H]1C[C@H]([*])O[C@@H]1COP(=O)([O-])O[C@H]1[C@@H](O)[C@H]([*])O[C@@H]1COP(=O)([O-])[O-]
- H(+) (MNXM1; mnx:PROTON), H, charge 1, SMILES [H+]
- AMP (MNXM728294; chebi:456215), C10H12N5O7P, charge -2, SMILES NC1=NC=NC2=C1N=CN2[C@@H]1O[C@H](COP(=O)([O-])[O-])[C@@H](O)[C@H]1O
EC numbers: 3.6.1.71 (adenosine-5'-diphospho-5'-[DNA] diphosphatase)

The same reaction in each source database:
- MetaCyc RXN-17914: an adenosine-5'-diphospho-5'-(ribonucleotide)-[DNA] + H2O => AMP + a 5'-phospho-(ribonucleotide)-[DNA] + 2 H+
